Organism: Caldicellulosiruptor bescii (strain ATCC BAA-1888 / DSM 6725 / KCTC 15123 / Z-1320) (Anaerocellum thermophilum)

Sub-pathway: glycine from L-serine
Step 1 of 1: Serine hydroxymethyltransferase, gene glyA (Athe_1060), UniProt B9MR57, EC 2.1.2.1
  (6R)-5,10-methylene-5,6,7,8-tetrahydrofolate + glycine + H2O = (6S)-5,6,7,8-tetrahydrofolate + L-serine [RHEA:15481]
  Cofactors: pyridoxal 5'-phosphate
  Location: Cytoplasm
  Evidence for the pathway: by sequence model

Pathway: glycine biosynthesis (amino-acid biosynthesis) in Caldicellulosiruptor bescii (strain ATCC BAA-1888 / DSM 6725 / KCTC 15123 / Z-1320) (Anaerocellum thermophilum).
